Signaling networks for brain, lung, and bone metastases of breast cancer
Novel Modeling of Cancer Cell Signaling Pathways Enables Systematic Drug Repositioning for Distinct Breast Cancer Metastases. Hong Zhao, et al. Cancer Res. ;73(20):6149-6163. PMC4005386, F2

Signaling networks for brain, lung, and bone metastases of breast cancer. A, the signaling networks for the three metastatic sites are denoted by the labels in the nodes as well as the colors in the nodes and the interactions. Brain, blue BR; lung, red LU; and bone, yellow BO. The shared nodes are represented by the labels BR/LU, BR/BO, LU/BO, and BR/LU/BO. The artwork was generated by using Cytoscape (). B, the Kaplan–Meier curves for metastasis-free survival on the basis of brain, bone, or lung HCDSP path-level values in the indicated cohorts of breast tumors. High-confidence downstream signaling pathway (HCDSP) contains the protein paths remaining in the cut-tree algorithm with the best statistical significance in the Kaplan–Meier survival analysis. The strategy employed in the survival analysis iteratively conducted both hierarchical clustering on the decomposed protein paths of the downstream signaling pathways and Kaplan–Meier survival analysis on the metastasis-free survival times of patients. The cut-tree algorithm helps to classify the patients into HCDSP+ and HCDSP− by cutting the tree in the hierarchical clustering into branches. The HCDSP+ means the patient samples are in the branch with indicator 1, whereas HCDSP− indicates the patient samples are in the remaining branches with indicator −1, where 1 and −1 are defined by the classification based on branches in the cut-tree algorithm. For more details, please see the cut-tree algorithm in .

Text mining of the figure suggests these Homo sapiens genes: KDR, FYN, PARD6B, RAC1, RET, CDC42, NCK1, SEC16A, CCT3, WIPF1, CCT8, MAP3K3, RPL4, ACTG1, IKBKB, PHGDH, GRB2, VIM, MAP3K1, RPS23, FLNA, RPS14, RPS27, YWHAB, YWHAZ, IQGAP2, MDM4, AKAP8L, EP300, IKBKG, MDM2, CDC25B, CDC25A, KHDRBS1, RELA, HDAC1, MBD1, NFKBIB, FBL, TP53, SUV39H1, E2F1, HDAC2, REL, NFKB1
